Relations of Homo sapiens ZC3H14 in Comparative Toxicogenomics Database, through Pathway Commons
Gene-to-gene relations here were derived automatically, often by joining two papers through a shared chemical. They need not mean that one gene acts on the other.

ZC3H14 has its state changed by OGA.
ZC3H14 is affected by 4,4'-sulfonyldiphenol [PMID 31945527]; FR900359 [PMID 37730182]; aflatoxin B1 [PMID 27153756]; all-trans-retinoic acid [PMID 33167477]; benzo[a]pyrene [PMID 30157460]; bisphenol A [PMID 30816183, 33670352]; caffeine [PMID 35688186]; coumarin [PMID 35688186]; cyclosporin A [PMID 25562108]; doxorubicin [PMID 29803840]; enzyme inhibitor [PMID 23301498]; ivermectin [PMID 32959892]; ribonucleotide; valproic acid [PMID 23179753, 25979313, 27188386, 29154799].